2,6-dihydroxypyridine 3-monooxygenase
EC 1.14.13.10
Class: Oxidoreductases > Acting on paired donors, with incorporation or reduction of molecular oxygen > With NADH or NADPH as one donor, and incorporation of one atom of oxygen into the other donor
Systematic name: 2,6-dihydroxypyridine,NADH:oxygen oxidoreductase (3-hydroxylating)
Also called: 2,6-dihydroxypyridine oxidase

Reaction
2,6-dihydroxypyridine + NADH + H+ + O2 = 2,3,6-trihydroxypyridine + NAD+ + H2O

Reactions in KEGG
2,6-Dihydroxypyridine + Oxygen + NADH + H+ <=> 2,3,6-Trihydroxypyridine + NAD+ + H2O (R04130)

Substrates
2,6-dihydroxypyridine; NADH; H+; O2

Products
2,3,6-trihydroxypyridine; NAD+; H2O

Pathways
Nicotinate and nicotinamide metabolism (map00760)
Microbial metabolism in diverse environments (map01120)

Comment
A flavoprotein.

Orthologs
2,6-dihydroxypyridine 3-monooxygenase (dhpH, K19189)

History
EC 1.14.13.10 created 1976

References
Holmes PE and Rittenberg SC. The bacterial oxidation of nicotine. VII. Partial purification and properties of 2,6-dihydroxypyridine oxidase. J Biol Chem 247:7622-7 (1972) PMID:4344227
Holmes PE et al. The bacterial oxidation of nicotine. 8. Synthesis of 2,3,6-trihydroxypyridine and accumulation and partial characterization of the product of 2,6-dihydroxypyridine oxidation. J Biol Chem 247:7628-33 (1972) PMID:4636328
